Automatic matches of the figure's words to Homo sapiens gene names (unchecked): ANXA1, EGFR, FPR1, SRC, CXCL8, STAT3

Caption: FPR1 on GBM is activated by tumor and host cell-derived agonists, including Anx A1 released by necrotic tumor cells. Agonist binding to FPR1 in GBM cells activates regulatory molecules p38, MAPK, ERK1/2 and JUNK, and transcription factors NF-κB, STAT3 and HIF-1 to enhance cell chemotaxis, invasion, proliferation and production of angiogenic factors. FPR1 function in GBM cells is partially mediated by EGFR through a Src kinase-dependent transactivation pathway. The two receptors cooperate to promote the malignant behavior of GBM cells.
Paper: G Protein-coupled Receptor FPR1 as a Pharmacologic Target in Inflammation and Human Glioblastoma. Mingyong Liu, et al. Int Immunopharmacol. ;14(3):283-288. PMC3547636, F2
Pathway figure: G Protein-coupled Receptor FPR1 as a Pharmacologic Target in Inflammation and Human Glioblastoma
